Curated chemical-gene interactions, Comparative Toxicogenomics Database
Organism: Canis lupus familiaris

Effects on cell and tissue processes:
- [Epinephrine co-treated with the compound] results in decreased regulation of blood pressure, in Blood Vessels (PMID 2900909)
- [Isoproterenol co-treated with the compound] results in decreased regulation of blood pressure, in Blood Vessels (PMID 2900909)
- [Norepinephrine co-treated with the compound] results in increased regulation of blood pressure, in Blood Vessels (PMID 2900909)
- [the compound co-treated with Deoxyepinephrine] results in increased regulation of blood pressure, in Blood Vessels (PMID 2858584)
- [the compound co-treated with Dopamine] results in increased regulation of blood pressure, in Blood Vessels (PMID 2858584)
- Propranolol inhibits the reaction [[the compound co-treated with Deoxyepinephrine] results in increased regulation of blood pressure], in Blood Vessels (PMID 2858584)
- [Epinephrine co-treated with the compound] results in increased regulation of heart rate, in Heart (PMID 2900909)
- [Isoproterenol co-treated with the compound] results in increased regulation of heart rate, in Heart (PMID 2900909)
- the compound results in increased regulation of heart rate, in Heart (PMID 7386142)
- the compound inhibits the reaction [Nicotine results in increased vasoconstriction], in Muscle, Skeletal, Blood Vessels (PMID 1672564)
- the compound inhibits the reaction [Norepinephrine results in increased vasoconstriction], in Radial Artery (PMID 11789780)
- the compound inhibits the reaction [Phenylephrine results in increased vasoconstriction], in Radial Artery (PMID 11789780)
- Hydrocortisone promotes the reaction [the compound results in increased vasodilation], in Blood Vessels (PMID 7386142)
- [the compound co-treated with Hydrocortisone] results in increased vasodilation, in Cardiovascular System (PMID 27935)
- the compound inhibits the reaction [Epinephrine results in increased vasodilation], in Stomach, Blood Vessels (PMID 242223)
- the compound inhibits the reaction [N,N-di-n-propyldopamine results in increased vasodilation], in Femur, Blood Vessels (PMID 702336)
- the compound inhibits the reaction [Norepinephrine results in increased vasodilation], in Hindlimb (PMID 4170148)
- the compound inhibits the reaction [Norepinephrine results in increased vasodilation], in Stomach, Blood Vessels (PMID 242223)
- the compound promotes the reaction [Hydrocortisone results in increased vasodilation], in Blood Vessels (PMID 998147)
- the compound results in increased vasodilation, in Mesenteric Arteries (PMID 6177943)
- the compound results in increased vasodilation, in Blood Vessels (PMID 7386142)
- Propranolol inhibits the reaction [[Hydrocortisone co-treated with the compound] results in increased vasodilation], in Cardiovascular System (PMID 27935)
- Propranolol inhibits the reaction [the compound results in increased vasodilation], in Kidney, Arteries (PMID 6177943)
- Propranolol inhibits the reaction [the compound results in increased vasodilation], in Mesenteric Arteries (PMID 6177943)

Compound: Phenoxybenzamine (MeSH D010643)
